polyacyltrehalose biosynthesis (MetaCyc pathway; reactions matched in BKMS-react)

1. Long-chain acyl-CoA + alpha,alpha-Trehalose <=> 2-(Long-chain-fatty acyl)-trehalose + CoA
   enzyme: long-chain-acyl-CoA-trehalose acyltransferase (EC 2.3.1.279)
   note: natural substrates, generic
   ids: MetaCyc RXN-17315; BRENDA BR52581
2. 2-(long-chain fatty acyl)-3-mycolipenoyl-trehalose = 2-(long-chain fatty acyl)-2,3,4,6-tetramycolipenoyl-trehalose + 2-(long-chain-fatty acyl)-trehalose
   enzyme:  (EC 2.3.1.M11)
   note: natural substrates, generic
   ids: MetaCyc RXN-17178
3. long-chain fatty acyl-CoA + (S)-methylmalonyl-CoA + NADPH + H+ + holo mycolipanoate synthase = mycolipanoyl-[mycolipanoate synthase] + coenzyme A + CO2 + NADP+ + H2O
   enzyme: mycolipanoate synthase (EC 2.3.1.252)
   note: natural substrates, generic, protein
   ids: MetaCyc RXN-17254
4. mycolipanoyl-CoA + dioxygen + reduced two electron carrier = mycolipenoyl-CoA + H2O + oxidized electron carrier
   enzyme:  (EC 1.14.19.M9)
   note: natural substrates, generic
   ids: MetaCyc RXN-17314
5. Mycolipenoyl-CoA + 2-(Long-chain-fatty acyl)-trehalose <=> 2-(Long-chain-fatty acyl)-3-mycolipenoyl-trehalose + CoA
   enzyme: mycolipenoyl-CoA-2-(long-chain-fatty acyl)-trehalose mycolipenoyltransferase (EC 2.3.1.278)
   note: natural substrates, generic
   ids: MetaCyc RXN-17177; BRENDA BR52576
6. mycolipanoyl-[mycolipanoate synthase] + H2O = mycolipanoate + holo mycolipanoate synthase + H+
   enzyme:  (EC 3.1.2.M3)
   note: natural substrates, protein
   ids: MetaCyc RXN-17312
7. mycolipanoate + coenzyme A + ATP = mycolipanoyl-CoA + AMP + diphosphate
   enzyme:  (EC 6.2.1.M2)
   note: natural substrates
   ids: MetaCyc RXN-17313
Gene names in square brackets are Swiss-Prot proteins with that EC number.